Equation: D-glucose + NADP(+) = D-glucono-1,5-lactone + NADPH + H(+)
Left side:
- D-glucose [D-glucopyranose]: CHEBI:4167; formula C6H12O6, charge 0; SMILES OC[C@H]1OC(O)[C@H](O)[C@@H](O)[C@@H]1O
- NADP(+) [NADP(3−)]: CHEBI:58349; formula C21H25N7O17P3, charge -3; SMILES NC(=O)c1ccc[n+]([C@@H]2O[C@H](COP(=O)([O-])OP(=O)([O-])OC[C@H]3O[C@@H](n4cnc5c(N)ncnc54)[C@H](OP(=O)([O-])[O-])[C@@H]3O)[C@@H](O)[C@H]2O)c1
Right side:
- D-glucono-1,5-lactone: CHEBI:16217; formula C6H10O6, charge 0; SMILES O=C1O[C@H](CO)[C@@H](O)[C@H](O)[C@H]1O
- NADPH [NADPH(4−)]: CHEBI:57783; formula C21H26N7O17P3, charge -4; SMILES NC(=O)C1=CN([C@@H]2O[C@H](COP(=O)([O-])OP(=O)([O-])OC[C@H]3O[C@@H](n4cnc5c(N)ncnc54)[C@H](OP(=O)([O-])[O-])[C@@H]3O)[C@@H](O)[C@H]2O)C=CC1
- H(+) [hydron]: CHEBI:15378; formula H, charge 1; SMILES [H+]
Reaction SMILES (left to right): OC[C@H]1OC(O)[C@H](O)[C@@H](O)[C@@H]1O.NC(=O)C1=CC=C[N+]([C@@H]2O[C@H](COP(=O)([O-])OP(=O)([O-])OC[C@H]3O[C@@H](N4C=NC5=C4N=CN=C5N)[C@H](OP(=O)([O-])[O-])[C@@H]3O)[C@@H](O)[C@H]2O)=C1>>O=C1O[C@H](CO)[C@@H](O)[C@H](O)[C@H]1O.NC(=O)C1=CN([C@@H]2O[C@H](COP(=O)([O-])OP(=O)([O-])OC[C@H]3O[C@@H](N4C=NC5=C4N=CN=C5N)[C@H](OP(=O)([O-])[O-])[C@@H]3O)[C@@H](O)[C@H]2O)C=CC1.[H+]
Status: approved, chemically balanced.
Specific form of: D-glucose + A = D-glucono-1,5-lactone + AH2 (RHEA:24540); an aldopyranose + NADP(+) = aldono-1,5-lactone + NADPH + H(+) (RHEA:36587)

Enzymes curated in Swiss-Prot (45 proteins, 29 organisms):
- Canis lupus familiaris (Dog) (Canis familiaris): DHDH (Q9TV68; experimental; PMID:11306093)
- Gluconobacter oxydans (strain 621H) (Gluconobacter suboxydans): GOX2015 (Q5FPE5; experimental; PMID:20676631)
- Haloferax mediterranei (strain ATCC 33500 / DSM 1411 / JCM 8866 / NBRC 14739 / NCIMB 2177 / R-4) (Halobacterium mediterranei): gdh (Q977U7; experimental; PMID:11425479, PMID:8925901)
- Macaca fuscata fuscata (Japanese macaque): DHDH (Q7JK39; experimental; PMID:11306093)
- Mus musculus (Mouse): H6pd (Q8CFX1; physiological direction left-to-right; experimental; PMID:4169027); Dhdh (Q9DBB8; by similarity)
- Oryctolagus cuniculus (Rabbit): H6PD (P56201; physiological direction left-to-right; by similarity); DHDH (Q9TV70; experimental; PMID:11306093)
- Picrophilus torridus (strain ATCC 700027 / DSM 9790 / JCM 10055 / NBRC 100828 / KAW 2/3): gdh2 (Q6L047; experimental; PMID:15691337); gdh1 (Q6L1C8; by sequence model)
- Priestia megaterium (Bacillus megaterium): gdhB (P07999; by similarity); gdhA (P10528; by similarity); gdhI (P39482; experimental; PMID:1629157); gdhII (P39483; experimental; PMID:1629157); gdhIII (P39484; experimental; PMID:1629157); gdhIV (P39485; experimental; PMID:1629157); (P40288; experimental; PMID:15933031)
- Saccharolobus solfataricus (Sulfolobus solfataricus): gdh (O93715; experimental; PMID:12824170, PMID:3827812)
- Sus scrofa (Pig): DHDH (Q9TV69; experimental; PMID:11306093)
- Thermoplasma acidophilum (strain ATCC 25905 / DSM 1728 / JCM 9062 / NBRC 15155 / AMRC-C165): gdh (P13203; experimental; PMID:2803257, PMID:8436115)
- Thermoproteus tenax (strain ATCC 35583 / DSM 2078 / JCM 9277 / NBRC 100435 / Kra 1): gdh (Q703W7; experimental; PMID:9238103)
- Bacillus subtilis (strain 168): gdh (P12310; by similarity); ycdF (P80869; by similarity)
- Bos taurus (Bovine): DHDH (Q148L6; by similarity)
- Caldivirga maquilingensis (strain ATCC 700844 / DSM 13496 / JCM 10307 / IC-167): gdh1 (A8M8R2; by sequence model); gdh2 (A8MAG0; by sequence model)
- Danio rerio (Zebrafish) (Brachydanio rerio): dhdh (Q642M9; by similarity)
- Haloarcula marismortui (strain ATCC 43049 / DSM 3752 / JCM 8966 / VKM B-1809) (Halobacterium marismortui): gdh (Q5V3L1; by sequence model)
- Halobacterium salinarum (strain ATCC 700922 / JCM 11081 / NRC-1) (Halobacterium halobium): gdh (Q9HS17; by sequence model)
- Haloterrigena turkmenica (strain ATCC 51198 / DSM 5511 / JCM 9101 / NCIMB 13204 / VKM B-1734 / 4k) (Halococcus turkmenicus): gdh1 (D2RW30; by sequence model); gdh2 (D2S1F7; by sequence model)
- Homo sapiens (Human): H6PD (O95479; physiological direction left-to-right; by similarity); DHDH (Q9UQ10; by similarity)
- Macaca fascicularis (Crab-eating macaque) (Cynomolgus monkey): DHDH (Q9TQS6; by similarity)
- Metallosphaera sedula (strain ATCC 51363 / DSM 5348 / JCM 9185 / NBRC 15509 / TH2): gdh (A4YGA7; by sequence model)
- Methanocella arvoryzae (strain DSM 22066 / NBRC 105507 / MRE50): gdh (Q0W5A6; by sequence model)
- Methanocella paludicola (strain DSM 17711 / JCM 13418 / NBRC 101707 / SANAE): gdh (D1YUK8; by sequence model)
- Pongo abelii (Sumatran orangutan) (Pongo pygmaeus abelii): DHDH (Q5R5J5; by similarity)
- Saccharolobus solfataricus (strain ATCC 35092 / DSM 1617 / JCM 11322 / P2) (Sulfolobus solfataricus): gdh1 (Q7LYI9; by sequence model); gdh3 (Q97U21; by sequence model); gdh2 (Q97UH6; by sequence model)
- Vulcanisaeta moutnovskia (strain 768-28): gdh1 (F0QUB3; by sequence model); gdh2 (F0QYK7; by sequence model)
- Xenopus laevis (African clawed frog): dhdh (Q6DKE0; by similarity)
- Xenopus tropicalis (Western clawed frog) (Silurana tropicalis): dhdh (Q6DF30; by similarity)

Literature: PMID:16556607, PMID:8436115, PMID:12824170, PMID:2803257, PMID:3827812, PMID:9238103, PMID:8925901, PMID:15691337, PMID:11425479

Enzyme classification: EC 1.1.1.119, glucose 1-dehydrogenase (NADP(+)); EC 1.1.1.359, aldose 1-dehydrogenase [NAD(P)(+)]; EC 1.1.1.360, glucose/galactose 1-dehydrogenase; EC 1.1.1.47, glucose 1-dehydrogenase [NAD(P)(+)]
Gene Ontology function: GO:0047935 glucose 1-dehydrogenase (NADP+) activity
Cross-references: MetaCyc GLUCOSE-1-DEHYDROGENASE-NADP%2b-RXN; MetaCyc GLUCOSE-1-DEHYDROGENASE-RXN; KEGG R07147
Rhea entry RHEA:14405.
